One subsystem of iSSON_1240, a genome-scale metabolic model of Shigella sonnei Ss046: 1 reaction.

reaction | equation | compartment | EC | gene rule | PMID
Urocanase | H2O + Urocanate -> 4-Imidazolone-5-propanoate | cytosol | 4.2.1.49 | - | - Closed in the default model.

Subsystem: Histidine metabolism